Poly-(R)-3-hydroxybutanoate biosynthesis in Shinella zoogloeoides (Crabtreella saccharophila)

Class: Biopolymer metabolism

Member: Acetyl-CoA acetyltransferase, gene phaA, UniProt P07097, EC 2.3.1.9
  2 acetyl-CoA = acetoacetyl-CoA + CoA [RHEA:21036]
  Location: Cytoplasm
  Evidence for the pathway: curator inference
Member: Acetoacetyl-CoA reductase, gene phaB, UniProt P23238, EC 1.1.1.36
  a (3R)-3-hydroxyacyl-CoA + NADP(+) = a 3-oxoacyl-CoA + NADPH + H(+) [RHEA:22256]
  Location: Cytoplasm
  Evidence for the pathway: experimental (PMID:2546004)
